Olfr1502 (MGI:MGI:3031336)
Organism: Mus musculus
Type: Gene Ontology causal activity model

Annotated activities:
- Or9i1 acts causally upstream of or within G protein-coupled receptor signaling pathway [sequence alignment: PMID 14611657]
- Or9i1 acts causally upstream of or within sensory perception of smell [sequence alignment: PMID 14611657]
- Or9i1 has olfactory receptor activity [sequence alignment: PMID 14611657]
Other statements:
- Or9i1 (located in membrane) [sequence alignment: PMID 14611657]